Organism: Homo sapiens
Category: Metabolite Pathway / Drug Action

Summary
Trichloromethiazide is an oral diuretic drug that acts in the kidney, specifically in the distal convoluted tubule of the nephron. It is used in the treatment of edema (including that associated with heart failure) and hypertension. In the distal convoluted tubule (DCT), the regulation of ions such as sodium, potassium, calcium, chloride, and magnesium occurs. In epithelial cells of the DCT, the basolateral membrane consists of the Na+/K+ ATPase, which pumps Na+ into the interstitium-blood area and K+ into the epithelial cell; the Na+/Ca2+ exchanger, which pumps Na+ into the cell and Ca2+ into the interstitium-blood; and the chloride transporter which transports chloride into the interstitium-blood. The apical membrane contains a calcium channel that transports calcium from the lumen into the epithelial cell, a potassium channel that transports K+ out of the epithelial cell, and a Na+/Cl- cotransporter which transports Na+ and Cl- into the epithelial cell. Trichloromethiazide targets this Na+/Cl- cotransporter. Trichloromethiazide is transported from the blood into the epithelial cells, then is transported into the urine through the multidrug-resistant associated protein-4. In the lumen, it has access to the Na+/Cl- transporter and inhibits it preventing Na+ reabsorption. The inhibition of Na+ reabsorption results in a low cytosolic concentration of Na+ and increases the solute concentration of the lumen. This decreases the lumen-epithelial cell concentration gradient and as a result, less water would be reabsorbed from the urine. This effect is valued in conditions such as hypertension because it allows more water to be excreted in the urine rather than be absorbed in the blood which increases blood volume. Side effects such as nausea, vomiting, diarrhea, headache, dizziness, flushing, loss of appetite, weakness, and abdominal pain can occur from taking trichloromethiazide. This drug is administered as an oral tablet.

Proteins
Aquaporin-2 (AQP2, P41181); Transient receptor potential cation channel subfamily V member 5 (TRPV5, Q9NQA5); ATP-binding cassette sub-family C member 8 (ABCC8, Q09428); ATP-sensitive inward rectifier potassium channel 8 (KCNJ8, Q15842); ATP-sensitive inward rectifier potassium channel 11 (KCNJ11, Q14654); ATP-binding cassette sub-family C member 9 (ABCC9, O60706); Sodium/calcium exchanger 3 (SLC8A3, P57103); Chloride channel protein ClC-Ka (CLCNKA, P51800); Sodium/potassium-transporting ATPase subunit alpha-1 (ATP1A1, P05023); Sodium/potassium-transporting ATPase subunit alpha-2 (ATP1A2, P50993); Sodium/potassium-transporting ATPase subunit alpha-3 (ATP1A3, P13637); Sodium/potassium-transporting ATPase subunit alpha-4 (ATP1A4, Q13733); Sodium/potassium-transporting ATPase subunit beta-1 (ATP1B1, P05026); Sodium/potassium-transporting ATPase subunit beta-2 (ATP1B2, P14415); Sodium/potassium-transporting ATPase subunit beta-3 (ATP1B3, P54709); Sodium/potassium-transporting ATPase subunit gamma (FXYD2, P54710); Multidrug resistance-associated protein 4 (ABCC4, O15439); Solute carrier family 22 member 6 (SLC22A6, Q4U2R8); ATPase, (Na+)/K+ transporting, beta 4 polypeptide; Transporter

Genes in the diagram
SLC12A3

Compounds and other labels in the diagram
Calcium; Chloride ion; Potassium; Sodium; Trichlormethiazide; Water

References
PMID 9048343, PMID 15509592, PMID 16120822, PMID 18768590, PMID 10945469, PMID 11549322, PMID 21671119, PMID 16554811, PMID 7716548, PMID 8595887, PMID 9573340

Pathway: Trichlormethiazide Action Pathway (New) (SMP0123150, PW124497)